Reaction: (R)-Hydroxydecanoyl-CoA (MNXM4928) + acyl carrier protein = CoA (MNXM727276) + (R)-3-Hydroxydecanoyl-[acyl-carrier protein] (MNXM728730)
Not balanced or not checked.
Compounds:
- (R)-Hydroxydecanoyl-CoA (MNXM4928; biggM:R_3hdcoa)
- acyl carrier protein (named as in the source reaction)
- CoA (MNXM727276; chebi:57287), C21H32N7O16P3S, charge -4, SMILES CC(C)(COP(=O)([O-])OP(=O)([O-])OC[C@H]1O[C@@H](N2C=NC3=C2N=CN=C3N)[C@H](O)[C@@H]1OP(=O)([O-])[O-])[C@@H](O)C(=O)NCCC(=O)NCCS
- (R)-3-Hydroxydecanoyl-[acyl-carrier protein] (MNXM728730; biggM:3hdecACP)

The same reaction in each source database:
- BiGG: Acyl carrier protein + (R)-Hydroxydecanoyl-CoA = (R)-3-Hydroxydecanoyl-[acyl-carrier protein] + Coenzyme A

Names: 3 Hydroxyacyl ACPCoA Transacylase

Source identifiers: BiGG 3HAACOAT100
MetaNetX MNXR152603
